Regulated entity: MSN
Type: protein
Organism: Homo sapiens
Identifier: P26038
Protein name: Moesin

Curated causal relations that act on it:
1. CDC42BPB (Serine/threonine-protein kinase MRCK beta) up-regulates the activity of MSN by phosphorylation at Thr558 (LGRDKYKtLRQIRQG).
  Evidence (PMID 10947843; Homo sapiens): In this study, we have shown that MRCKb phosphorylated moesin at Thr-558   We have shown that the phosphorylation is important to the formation of ®lopodia, and that MRCK may regulate this formation through the phosphorylation of ERM proteins at the tip of ®lopodia.
2. LRRK2 (Leucine-rich repeat serine/threonine-protein kinase 2) up-regulates the activity of MSN by phosphorylation at Thr558 (LGRDKYKtLRQIRQG).
  Evidence (PMID 8537411; Homo sapiens): This led to the discovery that moesin, a protein which anchors the actin cytoskeleton to the plasma membrane, is efficiently phosphorylated by lrrk2, at thr558. Moesin phosphorylation could be essential to support the cytoskeletal changes accompanying this process.
  Evidence (PMID 17447891; Homo sapiens): This led to the discovery that moesin, a protein which anchors the actin cytoskeleton to the plasma membrane, is efficiently phosphorylated by lrrk2, at thr558. Moesin phosphorylation could be essential to support the cytoskeletal changes accompanying this process.
3. RHOA (Transforming protein RhoA) up-regulates the activity of MSN by phosphorylation at Thr558 (LGRDKYKtLRQIRQG).
  Evidence (PMID 35267019; Homo sapiens, blood platelet): Rev-erbα interacted with OPHN-1, promoted RhoA activity and phosphorylation of ERM. etection of phosphorylated ezrin (Thr567)/radixin (Thr564)/moesin (Thr558)(p-ERM) in Rev-erbαfl/flCre− and Rev-erbαfl/flPF4Cre+ platelets using phospho-specific antibodies.
4. ROCK1 (Rho-associated protein kinase 1) up-regulates the activity of MSN by phosphorylation at Thr558 (LGRDKYKtLRQIRQG).
  Evidence (PMID 9856983; Chlorocebus aethiops, COS-7 cell): Rho-associated kinase (Rho-kinase), which is activated by the small GTPase Rho, phosphorylates moesin at Thr558 in vitro. Here, using a site- and phosphorylation state-specific antibody, we found that the expression of dominant active RhoA in COS7 cells induced moesin phosphorylation and the formation of microvilli-like structures at apical membranes where the Thr558-phosphorylated moesin accumulated, whereas the expression of dominant negative Rho-kinase inhibited both of these processes.
5. STK10 (Serine/threonine-protein kinase 10) up-regulates the activity of MSN by phosphorylation at Thr558 (LGRDKYKtLRQIRQG).
  Evidence (PMID 19255442; Homo sapiens): Evidence in jurkat cells that lok phosphorylates erm and that erm phosphorylation impedes migration.
6. PRKCQ (Protein kinase C theta type) acts, with unknown effect, on MSN by phosphorylation at Thr558 (LGRDKYKtLRQIRQG).
  Evidence (PMID 9856983; Homo sapiens, acute myeloid leukemia cell): By using mass spectroscopy and direct microsequencing of CNBr fragments of phospho-moesin, the phosphorylation site was identified as KYKT*LRQIR (where * indicates the phosphorylation site) (Thr558), which is conserved in the ERM family   Thus, PKC-theta is identified as a major kinase within cells with specificity for moesin and with activation under non-classical PKC conditions. It appears likely that this activity corresponds to a specific intracellular pathway controlling the function of moesin as well as other ERM proteins.